Ortholog: merozoite surface protein 6
KEGG ortholog K13843
Symbol: MSP6

[Pathways]
  Malaria (map05144)
